Reactions with no subsystem in an organism that the file does not name (part 2 of 2)
Subsystem of Published model S_coilicolor_fixed, a genome-scale metabolic model of an organism that the file does not name. It holds 745 reactions.

346. 3-oxoacid CoA-transferase (593)
   KADIPATE + SUCCOA <-> KADCOA + SUCC  (cytosol)

347. Succinate-semialdehyde dehydrogenase (NAD(P)+) (385)
   NAD + SUCCALD + H2O <-> H + NADH + SUCC  (cytosol)

348. 5-aminolevulinate synthase (639)
   Glycine + SUCCOA <-> A5LEVULINATE + CO2 + COA  (cytosol)

349. Glutamate-1-semialdehyde 2,1-aminomutase (642)
   GGSALD <-> A5LEVULINATE  (cytosol)

350. Porphobilinogen synthase (643)
   2 A5LEVULINATE <-> Porphobilinogen + 2 H2O  (cytosol)

351. Hydroxymethylbilane synthase (644)
   4 Porphobilinogen + H2O <-> Hydroxymethylbilane + 4 NH3  (cytosol)

352. uroporphyrinogen-III synthase (645)
   Hydroxymethylbilane <-> UROPORPHYRINOGEN3 + H2O  (cytosol)

353. Uroporphyrinogen decarboxylase (646)
   UROPORPHYRINOGEN3 <-> 4 CO2 + COPROPORPHYRINOGEN3  (cytosol)

354. Aldehyde dehydrogenase (NAD+) (433)
   COA + MMAL <-> MMCOA + H2O  (cytosol)

355. phosphate acetyltransferase (583)
   PI + PROPIONYLCOA <-> COA + PROPIONYLP  (cytosol)

356. Butyryl-CoA dehydrogenase (584)
   FAD + PROPIONYLCOA <-> ACRCOA + FADH2  (cytosol)

357. enoyl-CoA hydratase (585)
   ACRCOA + H2O <-> HPCOA  (cytosol)

358. unknown enzyme (586)
   HPCOA + NADP <-> H + NADPH + OPCOA  (cytosol)

359. Glycine dehydrogenase (decarboxylating) (388)
   Glycine + PLIPOYLLYSINE <-> AMDLGCVH + CO2  (cytosol)

360. Aminomethyltransferase (389)
   AMDLGCVH + Tetrahydrofolate <-> DDLGCVH + METHTHF + NH3  (cytosol)

361. Dihydrolipoamide dehydrogenase (387)
   DDLGCVH + NAD <-> H + NADH + PLIPOYLLYSINE  (cytosol)

362. Aminomethyltransferase (390)
   Glycine + NAD + Tetrahydrofolate <-> CO2 + H + METHTHF + NADH + NH3  (cytosol)

363. Methylenetetrahydrofolate dehydrogenase (NADP+) (522)
   METHTHF + NADP <-> METHENYLTHF + NADPH  (cytosol)

364. Methenyltetrahydrofolate cyclohydrolase (521)
   METHENYLTHF + H2O <-> F10THF + H  (cytosol)

365. Aminomethyltransferase (523)
   F10THF + H2O <-> F5THF + H  (cytosol)

366. Aminomethyltransferase (524)
   METHENYLTHF + H2O <-> F5THF + H  (cytosol)

367. Formyltetrahydrofolate deformylase (526)
   F10THF + H2O <-> FOR + Tetrahydrofolate  (cytosol)

368. N-Formylkynurenine amidohydrolase (346)
   FKYN + H2O <-> FOR + KYN  (cytosol)

369. N-Formylanthranilate amidohydrolase (349)
   FAN + H2O <-> AN + FOR  (cytosol)

370. L-Kynurenine hydrolase (347)
   KYN + H2O <-> ALA + AN  (cytosol)

371. Formylkynurenine hydrolase (348)
   FKYN + H2O <-> ALA + FAN  (cytosol)

372. alanine dehydrogenase (381)
   ALA + NAD + H2O <-> H + NADH + NH3 + PYR  (cytosol)

373. 2-dehydro-3-deoxyphosphogluconate aldolase (70)
   KD6PGLUCONATE <-> Glyceraldehyde3-phosphate + PYR  (cytosol)

374. Transketolase (63)
   ERY4P + XYL5P <-> F6P + Glyceraldehyde3-phosphate  (cytosol)

375. Mannose-6-phosphate isomerase (90)
   MAN6P <-> F6P  (cytosol)

376. Fructokinase (98)
   ATP + D-Fructose <-> ADP + F6P  (cytosol)

377. Glucosamine--fructose-6-phosphate aminotransferase (isomerizing) (456)
   F6P + L-Glutamine <-> GA6P + L-Glutamate  (cytosol)

378. Glucosamine-6-phosphate isomerase (457)
   GA6P + H2O <-> F6P + NH3  (cytosol)

379. phosphoglucosamine mutase (459)
   GA6P <-> GLUCOSAMINE1P  (cytosol)

380. aspartate transaminase (355)
   AKG + L-Phenylalanine <-> L-Glutamate + PHPYR  (cytosol)

381. Ornithine--oxo-acid aminotransferase (363)
   AKG + ORN <-> GGSALD + L-Glutamate  (cytosol)

382. 1-pyrroline-5-carboxylate dehydrogenase (371)
   GGSALD + NAD + H2O <-> L-Glutamate + H + NADH  (cytosol)

383. Aspartate aminotransferase (366)
   L-Glutamate + HYDROXYAKG <-> AKG + L4HG  (cytosol)

384. 4-aminobutyrate aminotransferase (383)
   AKG + GABA <-> L-Glutamate + SUCCALD  (cytosol)

385. 1-pyrroline-5-carboxylate dehydrogenase (370)
   NAD + P5C + 2 H2O <-> L-Glutamate + H + NADH  (cytosol)

386. asparagine synthetase (glutamine-hydrolysing) (372)
   ASP + ATP + L-Glutamine + H2O <-> AMP + L-Asparagine + L-Glutamate + PPi  (cytosol)

387. Asparaginase (262)
   L-Asparagine + H2O <-> ASP + NH3  (cytosol)

388. Phosphoribosylaminoimidazole-succinocarboxamide synthetase (179)
   ASP + ATP + PRIBCAIMID <-> ADP + PI + PR4SAIMID  (cytosol)

389. Aspartate 1-decarboxylase (263)
   ASP <-> BALA + CO2  (cytosol)

390. Pantoate--beta-alanine ligase (609)
   ATP + BALA + PANTOATE <-> AMP + PANT + PPi  (cytosol)

391. Pantothenate kinase (470)
   ATP + PANT <-> ADP + PANTOTHENP  (cytosol)

392. Phosphopantothenate--cysteine ligase (471)
   CTP + L-Cysteine + PANTOTHENP <-> CMP + PPi + R4PPTCYC  (cytosol)

393. Phosphopantothenoylcysteine decarboxylase (472)
   R4PPTCYC <-> CO2 + PANTP  (cytosol)

394. Pantetheine-phosphate adenylyltransferase (473)
   ATP + PANTP <-> DPCOA + PPi  (cytosol)

395. Dephospho-CoA kinase (474)
   ATP + DPCOA <-> ADP + COA  (cytosol)

396. 4-aminobutyrate aminotransferase (610)
   AKG + BALA <-> L-Glutamate + MSALD  (cytosol)

397. Glutamate decarboxylase (382)
   L-Glutamate <-> CO2 + GABA  (cytosol)

398. 4-aminobutyrate aminotransferase (384)
   GABA + PYR <-> ALA + SUCCALD  (cytosol)

399. Diaminobutyrate--pyruvate aminotransferase (440)
   ALA + ASPSALD <-> LIBUTANOATE + PYR  (cytosol)

400. Diaminobutyrate--pyruvate aminotransferase (441)
   ASPSALD + L-Glutamate <-> AKG + LIBUTANOATE  (cytosol)

401. 5-aminovalerate transaminase (400)
   AKG + AMINOVAL <-> L-Glutamate + GLUTSEMI  (cytosol)

402. formimidoylglutamase (395)
   NFORMIGLU + H2O <-> Formamide + L-Glutamate  (cytosol)

403. Glutamate racemase (465)
   L-Glutamate <-> GLU  (cytosol)

404. Aminodeoxychorismate synthase (514)
   Chorismate + L-Glutamine <-> ADCHOR + L-Glutamate  (cytosol)

405. Aminodeoxychorismate lyase (515)
   ADCHOR <-> PABENZOATE + PYR  (cytosol)

406. Dihydropteroate synthase (516)
   DPTERINPP + PABENZOATE <-> DIHTDROPTEROATE + PPi  (cytosol)

407. Dihydropteroate synthase (517)
   AHMDPTERIDINE + PABENZOATE <-> DIHTDROPTEROATE + H2O  (cytosol)

408. dihydrofolate synthetase (518)
   ATP + DIHTDROPTEROATE + L-Glutamate <-> ADP + DHFOL + PI  (cytosol)

409. Dihydrofolate reductase (519)
   DHFOL + H + NADPH <-> NADP + Tetrahydrofolate  (cytosol)

410. tetrahydrofolate synthase (520)
   ATP + L-Glutamate + Tetrahydrofolate <-> ADP + H + PI + THFGLU  (cytosol)

411. 3-methyl-2-oxobutanoate hydroxymethyltransferase (607)
   KISOVALERATE + METHTHF + H2O <-> DDPAN + Tetrahydrofolate  (cytosol)

412. 2-dehydropantoate 2-reductase (608)
   DDPAN + H + NADPH <-> NADP + PANTOATE  (cytosol)

413. glutamate-3-methyltransferase (cda6)
   L-Glutamate + MTHF <-> MGLT + Tetrahydrofolate  (cytosol)

414. tailoring (cda)
   3 ASP + EHCOA + Glycine + LHPG + MGLT + PHYDROXYASN + L-Serine + L-Threonine + 2 L-Tryptophan <-> CDA  (cytosol)

415. 1-deoxy-D-xylulose-5-phosphate synthase (243)
   Glyceraldehyde3-phosphate + PYR <-> CO2 + DX5P  (cytosol)

416. 1-deoxy-D-xylulose-5-phosphate reductoisomerase (244)
   DX5P + H + NADPH <-> MEP + NADP  (cytosol)

417. 2-C-methyl-D-erythritol 4-phosphate cytidylyltransferase (245)
   CTP + MEP <-> DP2CME + PPi  (cytosol)

418. 4-(cytidine 5'-diphospho)-2-C-methyl-D-erythritol kinase (246)
   ATP + DP2CME <-> ADP + DP2CMEP  (cytosol)

419. 2-C-methyl-D-erythritol 2,4-cyclodiphosphate synthase (247)
   DP2CMEP <-> CMP + MECYCLOP  (cytosol)

420. 4-hydroxy-3-methylbut-2-en-1-yl diphosphate synthase (248)
   H + MECYCLOP + NADH <-> HMBDIP + NAD + H2O  (cytosol)

421. 4-hydroxy-3-methylbut-2-enyl diphosphate reductase (249)
   HMBDIP + H + NADPH <-> D3IPENTYLPP + NADP + H2O  (cytosol)

422. 4-hydroxy-3-methylbut-2-enyl diphosphate reductase (250)
   HMBDIP + H + NADH <-> D3IPENTYLPP + NAD + H2O  (cytosol)

423. Isopentenyl-diphosphate delta-isomerase (253)
   D3IPENTYLPP <-> DMPP  (cytosol)

424. 4-hydroxy-3-methylbut-2-enyl diphosphate reductase (251)
   HMBDIP + H + NADH <-> DMPP + NAD + H2O  (cytosol)

425. 4-hydroxy-3-methylbut-2-enyl diphosphate reductase (252)
   HMBDIP + H + NADPH <-> DMPP + NADP + H2O  (cytosol)

426. Dimethylallyltransferase (254)
   D3IPENTYLPP + DMPP <-> GPP + PPi  (cytosol)

427. geranyltranstransferase (255)
   D3IPENTYLPP + GPP <-> FARPP + PPi  (cytosol)

428. farnesyltranstransferase (256)
   D3IPENTYLPP + FARPP <-> GGPP + PPi  (cytosol)

429. spontaneous (257)
   D3IPENTYLPP + GGPP <-> PPi + PPPP  (cytosol)

430. trans-pentaprenyltranstransferase (258)
   D3IPENTYLPP + PPPP <-> HPPP + PPi  (cytosol)

431. trans-hexaprenyltranstransferase (259)
   D3IPENTYLPP + HPPP <-> HEPPP + PPi  (cytosol)

432. trans-hexaprenyltranstransferase (260)
   D3IPENTYLPP + HEPPP <-> OPP + PPi  (cytosol)

433. trans-octaprenyltranstransferase (261)
   D3IPENTYLPP + OPP <-> NPP + PPi  (cytosol)

434. 1,4-dihydroxy-2-naphthoate prenyltransferase (620)
   DHN + NPP <-> CO2 + DMK + PPi  (cytosol)

435. Acetolactate synthase (265)
   2 PYR <-> ALAC + CO2  (cytosol)

436. Ketol-acid reductoisomerase (266)
   ALAC + H + NADPH <-> DIVALER + NADP  (cytosol)

437. Dihydroxy-acid dehydratase (267)
   DIVALER <-> KISOVALERATE + H2O  (cytosol)

438. Threonine dehydratase (269)
   L-Serine <-> NH3 + PYR  (cytosol)

439. dihydrodipicolinate synthase (310)
   ASPSALD + PYR <-> DDCOL + 2 H2O  (cytosol)

440. Dihydrodipicolinate reductase (311)
   DDCOL + H + NADPH <-> D1PDICARBOXYLATE + NADP  (cytosol)

441. L-serine ammonia-lyase (380)
   L-Serine <-> NH3 + PYR  (cytosol)

442. Cystathionine gamma-lyase (396)
   L-Cysteine + H2O <-> H2S + NH3 + PYR  (cytosol)

443. Sulfite reductase (NADPH) (599)
   Sulfite + 3 NADPH <-> H2S + 3 NADP + 3 H2O  (cytosol)

444. 2-succinyl-6-hydroxy-2,4-cyclohexadiene-1-carboxylate synthase (616)
   AKG + ICHOR <-> CO2 + PYR + SHCHC  (cytosol)

445. cyclase (636)
   HKVALERATE <-> ACAL + PYR  (cytosol)

446. catalase (569)
   ETH + H2O2 <-> ACAL + 2 H2O  (cytosol)

447. 2-oxopent-4-enoate hydratase (638)
   OXOPENTENOATE + H2O <-> ACAL + PYR  (cytosol)

448. o-succinylbenzoate synthase (617)
   SHCHC <-> OSB + H2O  (cytosol)

449. o-succinylbenzoate-CoA ligase (618)
   ATP + COA + OSB <-> AMP + OSBCOA + PPi  (cytosol)

450. naphthoate synthase (619)
   OSBCOA <-> COA + DHN  (cytosol)

451. gamma-glutamyltransferase (606)
   GSH + H2O <-> CYSGLY + L-Glutamate  (cytosol)

452. putative gamma-glutamyltranspeptidase (604)
   CYSGLY + H2O <-> L-Cysteine + Glycine  (cytosol)

453. glutamate---tRNA ligase (640)
   ATP + L-Glutamate <-> AMP + PPi + trnaGLT  (cytosol)

454. Glutamate-1-semialdehyde 2,1-aminomutase (641)
   NADPH + trnaGLT <-> GGSALD + NADP  (cytosol)

455. Adenosylcobyric acid synthase (glutamine-hydrolyzing) (668)
   ACACDIM + 4 ATP + 4 L-Glutamine + 4 H2O <-> ACOBYRATE + 4 ADP + 4 L-Glutamate + 4 PI  (cytosol)

456. adenosylcobinamide-phosphate synthase CobD (669)
   ACOBYRATE + APROPANOL <-> ACOBINAMIDE  (cytosol)

457. adenosylcobinamide kinase (670)
   ACOBINAMIDE + ATP <-> ACOBINAMIDEP + ADP  (cytosol)

458. Adenosylcobinamide-phosphate guanylyltransferase (671)
   ACOBINAMIDEP + GTP <-> ACOBINAMIDEGDP + PPi  (cytosol)

459. adenosylcobinamide-GDP ribazoletransferase (674)
   ACOBINAMIDEGDP + ARIBAZOLE <-> ACOBALAMIN + GMP  (cytosol)

460. Guanylate kinase (195)
   ATP + GMP <-> ADP + GDP  (cytosol)

461. aminotransferase/4-hydroxyphenylglycine aminotransferase (cda5)
   L-Glutamate + HPGLYOXYLATE <-> AKG + LHPG  (cytosol)

462. glutarate-semialdehyde dehydrogenase (401)
   GLUTSEMI + NAD + H2O <-> GLUT + H + NADH  (cytosol)

463. glutarate:CoA ligase (ADP-forming) (402)
   ATP + COA + GLUT <-> ADP + GLUTCOA + PI  (cytosol)

464. Oxoglutarate dehydrogenase (lipoamide) (403)
   COA + NAD + OADIPATE <-> CO2 + GLUTCOA + H + NADH  (cytosol)

465. glutaryl-CoA dehydrogenase (404)
   GLUTCOA + 2 NAD <-> CO2 + CROTCOA + 2 NADH  (cytosol)

466. Enoyl-CoA hydratase (405)
   CROTCOA + H2O <-> H3BUTCOA  (cytosol)

467. 3-hydroxybutyryl-CoA epimerase (408)
   H3BUTCOA <-> RH3BUTCOA  (cytosol)

468. Alanine racemase (468)
   DALA <-> ALA  (cytosol)

469. 8-amino-7-oxononanoate synthase (498)
   ALA + CHEXANOYLCOA <-> A8OXO7NONANOATE + CO2 + COA  (cytosol)

470. 2-Deoxy-5-keto-D-gluconic acid 6-phosphate Dihydroxyacetone phosphate lyase (454)
   DKHP <-> Glyceraldehyde3-phosphate + MSALD  (cytosol)

471. Fructose-bisphosphate aldolase (97)
   F1P <-> Glyceraldehyde3-phosphate + T3  (cytosol)

472. Tryptophan synthase alpha subunit (343)
   I3GLP <-> Glyceraldehyde3-phosphate + indol  (cytosol)

473. Tryptophan synthase alpha subunit (344)
   indol + L-Serine <-> L-Tryptophan + H2O  (cytosol)

474. tryptophan 2,3-dioxygenase (345)
   O2 + L-Tryptophan <-> FKYN  (cytosol)

475. Alcohol dehydrogenase (NADP+) (574)
   GL + NADP <-> H + NADPH + T3  (cytosol)

476. Aldehyde dehydrogenase (NAD+) (575)
   NAD + T3 + H2O <-> DGLYCERATE + H + NADH  (cytosol)

477. alcohol dehydrogenase (576)
   H + NADH + T3 <-> GL + NAD  (cytosol)

478. Alpha-galactosidase (115)
   GGL + H2O <-> GLAC + GL  (cytosol)

479. Alpha-galactosidase (100)
   MELI + H2O <-> GLAC + beta-D-Glucose  (cytosol)

480. Beta-galactosidase (110)
   LACT + H2O <-> GLAC + beta-D-Glucose  (cytosol)

481. Alpha-galactosidase (111)
   GALACTINOL + H2O <-> GLAC + MYOINOSITOL  (cytosol)

482. Alpha-galactosidase (112)
   RAF + H2O <-> GLAC + Sucrose  (cytosol)

483. Alpha-galactosidase (113)
   STACHYOSE + H2O <-> GLAC + RAF  (cytosol)

484. Alpha-galactosidase (114)
   EPM + H2O <-> GLAC + MAN  (cytosol)

485. Alpha-galactosidase (116)
   MELIT + H2O <-> GLAC + SOT  (cytosol)

486. Mannokinase (89)
   ATP + MAN <-> ADP + MAN6P  (cytosol)

487. Phosphomannomutase (91)
   MAN1P <-> MAN6P  (cytosol)

488. Alpha-glucosidase (118)
   Sucrose + H2O <-> D-Fructose + beta-D-Glucose  (cytosol)

489. D-fructose 1-phosphotransferase (95)
   ATP + D-Fructose <-> ADP + F1P  (cytosol)

490. 1-phosphofructokinase (96)
   ATP + F1P <-> ADP + F16DP  (cytosol)

491. Xylose isomerase (99)
   beta-D-Glucose <-> D-Fructose  (cytosol)

492. D-glucose dehydrogenase (NAD(P)+) (46)
   beta-D-Glucose + NAD <-> GLCLAC + NADH  (cytosol)

493. Gluconolactonase (49)
   GLCLAC + H2O <-> GLUC  (cytosol)

494. Gluconokinase (50)
   ATP + GLUC <-> ADP + P6GLUCONATE  (cytosol)

495. 6-phosphogluconolactonase (66)
   D6PGDLAC + H2O <-> P6GLUCONATE  (cytosol)

496. phosphogluconate dehydrogenase (67)
   NAD + P6GLUCONATE <-> CO2 + H + NADH + RIBUL1P  (cytosol)

497. ribulose phosphate 3-epimerase (52)
   XYL5P <-> RIBUL1P  (cytosol)

498. 3,4-dihydroxy-2-butanone 4-phosphate synthase (528)
   RIBUL1P <-> FOR + HBUTP  (cytosol)

499. GTP cyclohydrolase I (506)
   FPNTP + H2O <-> DPNTP + FOR  (cytosol)

500. GTP cyclohydrolase I (507)
   DPNTP <-> DTTOAO  (cytosol)

501. GTP cyclohydrolase I (508)
   DTTOAO <-> DNPTERINP3 + H2O  (cytosol)

502. ATP-dependent DNA helicase (509)
   DNPTERINP3 + H2O <-> DNPTERINP + PI  (cytosol)

503. ATP-dependent DNA helicase (510)
   DNPTERINP + H2O <-> DNPTERIN + PI  (cytosol)

504. alkaline phosphatase (511)
   DNPTERINP3 + 3 H2O <-> DNPTERIN + 3 PI  (cytosol)

505. Dihydroneopterin aldolase (512)
   DNPTERIN <-> AHMDPTERIDINE + GLYCOLALD  (cytosol)

506. 2-amino-4-hydroxy-6-hydroxymethyldihydropteridine pyrophosphokinase (513)
   AHMDPTERIDINE + ATP <-> AMP + DPTERINPP  (cytosol)

507. glycolaldehyde dehydrogenase (565)
   GLYCOLALD + NAD + H2O <-> GLYCOLATE + H + NADH  (cytosol)

508. (S)-2-hydroxy-acid oxidase (566)
   GLYCOLATE + UBIQON <-> Glyoxalate + UBIQOL  (cytosol)

509. (S)-2-hydroxy-acid oxidase (567)
   GLYCOLATE + MK <-> Glyoxalate + MKH2  (cytosol)

510. (S)-2-hydroxy-acid oxidase (568)
   GLYCOLATE + O2 <-> Glyoxalate + H2O2  (cytosol)

511. L-aspartate oxidase (488)
   ASP + MK <-> Iminoaspartate + MKH2  (cytosol)

512. L-aspartate oxidase (485)
   ASP + FAD <-> FADH2 + Iminoaspartate  (cytosol)

513. L-aspartate oxidase (486)
   ASP + O2 <-> H2O2 + Iminoaspartate  (cytosol)

514. L-aspartate oxidase (487)
   ASP + UBIQON <-> Iminoaspartate + UBIQOL  (cytosol)

515. NADH dehydrogenase (ubiquinone) (496)
   H + NADH + UBIQON <-> NAD + UBIQOL  (cytosol)

516. Glycerol-3-phosphate dehydrogenase (571)
   GL3P + UBIQON <-> DHAP + UBIQOL  (cytosol)

517. Glycerol-3-phosphate dehydrogenase (NAD(P)+) (540)
   DHAP + H + NADPH <-> GL3P + NADP  (cytosol)

518. Glycerophosphodiester glycerophosphohydrolase (447)
   G3PI + H2O <-> GL3P + MYOINOSITOL  (cytosol)

519. CDP-diacylglycerol--glycerol-3-phosphate 3-phosphatidyltransferase (545)
   CDP-DAG + GL3P <-> CMP + PGP  (cytosol)

520. Phosphatidylglycerophosphatase (546)
   PGP + H2O <-> Peptidoglycan + PI  (cytosol)

521. cardiolipin synthase (547)
   2 Peptidoglycan <-> CDL + GL  (cytosol)

522. phospholipids biosynthesis (artificial reaction) (phoslip)
   0.052 CDL + 1.089 PE + 0.25 Peptidoglycan <-> PHOSPHOLIPID  (cytosol)

523. Glycerol kinase (570)
   ATP + GL <-> ADP + GL3P  (cytosol)

524. Glycerol-3-phosphate dehydrogenase (572)
   GL3P + MK <-> DHAP + MKH2  (cytosol)

525. Glycerol-3-phosphate dehydrogenase (573)
   FAD + GL3P <-> DHAP + FADH2  (cytosol)

526. alcohol dehydrogenase (578)
   ATP + GLYCERON <-> ADP + DHAP  (cytosol)

527. nitrate reductase (600)
   MKH2 + NO3 <-> 2 H + MK + NO2  (cytosol)

528. nitrite/sulphite reductase (602)
   3 H + 3 NADPH + NO2 <-> 3 NADP + NH3 + 2 H2O  (cytosol)

529. glycerol-3-phosphate cytidylyltransferase (677)
   CTP + GL3P <-> CDPGL + PPi  (cytosol)

530. CDP-glycerol glycerophosphotransferase (678)
   12 CDPGL <-> 12 CMP + POLYGP  (cytosol)

531. alcohol dehydrogenase (577)
   GL + NAD <-> GLYCERON + H + NADH  (cytosol)

532. Myo-inositol-1(or 4)-monophosphatase (448)
   MINO1P + H2O <-> MYOINOSITOL + PI  (cytosol)

533. Myo-inositol 2-dehydrogenase (449)
   MYOINOSITOL + NAD <-> H + K2MINOSITOL + NADH  (cytosol)

534. myo-inositol catabolism protein IolE (450)
   K2MINOSITOL <-> DKDI + H2O  (cytosol)

535. myo-inositol catabolism protein IolD (451)
   DKDI + H2O <-> DGA  (cytosol)

536. myo-inositol catabolism protein IolB (452)
   DGA <-> DKH  (cytosol)

537. 5-dehydro-2-deoxygluconokinase (453)
   ATP + DKH <-> ADP + DKHP  (cytosol)

538. GTP cyclohydrolase II (529)
   GTP + 3 H2O <-> DPRAPYR + FOR + PPi  (cytosol)

539. diaminohydroxyphosphoribosylaminopyrimidine deaminase (530)
   DPRAPYR + H2O <-> A6PRsylAU + NH3  (cytosol)

540. 5-amino-6-(5-phosphoribosylamino)uracil reductase (531)
   A6PRsylAU + H + NADPH <-> A6PRtylAU + NADP  (cytosol)

541. phosphatase (532)
   A6PRtylAU + H2O <-> ARA1H3HPYRDIONE + PI  (cytosol)

542. Riboflavin synthase (533)
   ARA1H3HPYRDIONE + HBUTP <-> DRLUMAZINE + PI + 2 H2O  (cytosol)

543. Riboflavin synthase (534)
   2 DRLUMAZINE <-> ARA1H3HPYRDIONE + Riboflavin  (cytosol)

544. Riboflavin kinase (535)
   ATP + Riboflavin <-> ADP + FMN  (cytosol)

545. FMN adenylyltransferase (536)
   ATP + FMN <-> FAD + PPi  (cytosol)

546. vanillate monooxygenase (588)
   H + NADH + 0.5 O2 + Vanillate <-> DIBENZOATE + FOR + NAD + H2O  (cytosol)

547. Protocatechuate 3,4-dioxygenase (589)
   DIBENZOATE + O2 <-> C3MUCO  (cytosol)

548. 3-carboxy-cis,cis-muconate cycloisomerase (590)
   C3MUCO <-> C2DOF5ACET  (cytosol)

549. 4-carboxymuconolactone decarboxylase (591)
   C2DOF5ACET <-> CO2 + OAELAC  (cytosol)

550. 3-oxoadipate enol-lactonase (592)
   OAELAC + H2O <-> KADIPATE  (cytosol)

551. formate dehydrogenase (623)
   FOR + NAD <-> CO2 + H + NADH  (cytosol)

552. beta-glucosidase (86)
   CELB + H2O <-> 2 beta-D-Glucose  (cytosol)

553. alpha,alpha-trehalase (88)
   TRE + H2O <-> 2 beta-D-Glucose  (cytosol)

554. Alpha-glucosidase (117)
   MLT + H2O <-> 2 beta-D-Glucose  (cytosol)

555. Polyphosphate-glucose phosphotransferase (120)
   beta-D-Glucose + PIn <-> GLC6P + PIn1  (cytosol)

556. Glucose-6-phosphate 1-dehydrogenase (64)
   GLC6P + NAD <-> D6PGDLAC + H + NADH  (cytosol)

557. Glucose-6-phosphate 1-dehydrogenase (65)
   GLC6P + NADP <-> D6PGDLAC + H + NADPH  (cytosol)

558. trehalose-phosphate synthase (108)
   GLC6P + UDPGLU <-> TRE6P + UDP  (cytosol)

559. trehalose phosphatase (87)
   TRE6P + H2O <-> PI + TRE  (cytosol)

560. trehalose synthase treS  (TreS Pathway) (109)
   MLT <-> TRE  (cytosol)

561. 6-phospho-beta-glucosidase (122)
   SAL6P + H2O <-> GLC6P + HXMP  (cytosol)

562. 6-phospho-beta-glucosidase (123)
   SAL6P + H2O <-> HXMP + bGLC6P  (cytosol)

563. Polyphosphate-glucose phosphotransferase (119)
   PIn + bGLC <-> PIn1 + bGLC6P  (cytosol)

564. Polyphosphate kinase (129)
   ATP + PIn1 <-> ADP + PIn  (cytosol)

565. Aldose 1-epimerase (121)
   bGLC <-> beta-D-Glucose  (cytosol)

566. malonate-semialdehyde dehydrogenase (611)
   MSALD + NAD + H2O <-> H + Malonate + NADH  (cytosol)

567. Aspartate kinase (444)
   ASP + ATP <-> ADP + BASPARTYLP  (cytosol)

568. Aspartate-semialdehyde dehydrogenase (445)
   BASPARTYLP + H + NADPH <-> ASPSALD + NADP + PI  (cytosol)

569. Homoserine dehydrogenase (446)
   ASPSALD + H + NADPH <-> HOMOSER + NADP  (cytosol)

570. Homoserine kinase (288)
   ATP + HOMOSER <-> ADP + OPHSER  (cytosol)

571. Threonine synthase (289)
   OPHSER + H2O <-> PI + L-Threonine  (cytosol)

572. L-threonine 3-dehydrogenase (434)
   NAD + L-Threonine <-> AOXOBUT + H + NADH  (cytosol)

573. spontaneous (435)
   AOXOBUT <-> AACETONE + CO2  (cytosol)

574. (R)-aminopropanol dehydrogenase (436)
   AACETONE + H + NADH <-> APROPANOL + NAD  (cytosol)

575. oxygenase/asparagine oxygenase (cda7)
   L-Asparagine + 0.5 O2 <-> HYDROXYASN + H2O  (cytosol)

576. myo-inositol phosphate synthase (cda8)
   ATP + HYDROXYASN <-> ADP + PHYDROXYASN  (cytosol)

577. Prephenate dehydratase (333)
   Prephenate <-> CO2 + PHPYR + H2O  (cytosol)

578. phenylpyruvate decarboxylase (356)
   PHPYR <-> CO2 + PHAC  (cytosol)

579. phenylpyruvate decarboxylase (357)
   NAD + PHAC + H2O <-> H + NADH + PAC  (cytosol)

580. Phenylacetate--CoA ligase (358)
   ATP + COA + PAC <-> AMP + PACCOA + PPi  (cytosol)

581. Methylenetetrahydrofolate reductase (NADPH) (525)
   H + METHTHF + NADPH <-> MTHF + NADP  (cytosol)

582. Cystathionine beta-synthase (335)
   HOMOCYC + L-Serine <-> CYSTATHIONINE + H2O  (cytosol)

583. Cobaltochelatase (665)
   ATP + COBALT + HGBYRINATED + H2O <-> ADP + CAACDIM2 + H + PI  (cytosol)

584. cob(II)yrinic acid a,c-diamide reductase (666)
   CAACDIM2 + NADH <-> CAACDIM1 + NAD  (cytosol)

585. cob(I)yrinic acid a,c-diamide adenosyltransferase (667)
   ATP + CAACDIM1 <-> ACACDIM + PI + PPi  (cytosol)

586. precorrin-3B synthase (657)
   H + NADH + O2 + PRECORRIN3A <-> NAD + PRECORRIN3B + H2O  (cytosol)

587. uroporphyrin-III methyltransferase (654)
   DSHCLORIN + NAD <-> H + NADH + Sirohydrochlorin  (cytosol)

588. Sirohydrochlorin ferrochelatase (655)
   FE + Sirohydrochlorin <-> 2 H + Siroheme  (cytosol)

589. 5-Methylcytosine aminohydrolase (376)
   M5CSN + H2O <-> NH3 + Thymine  (cytosol)

590. prephenate dehydrogenase (334)
   NAD + Prephenate <-> CO2 + H + NADH + PHPPYR  (cytosol)

591. 4-hydroxyphenylpyruvate dioxygenase (351)
   O2 + PHPPYR <-> CO2 + Homogentisate  (cytosol)

592. Homogentisate 1,2-dioxygenase (352)
   Homogentisate + O2 <-> MACETOACETATE  (cytosol)

593. maleylacetoacetate isomerase (353)
   MACETOACETATE <-> FACETOACETATE  (cytosol)

594. Fumarylacetoacetase (354)
   FACETOACETATE + H2O <-> Fumarate + KBUT  (cytosol)

595. 3-hydroxybutyrate dehydrogenase (409)
   NAD + RH3BUT <-> H + KBUT + NADH  (cytosol)

596. 4-hydroxyphenylpyruvic acid dioxygenase/4-hydroxymandelate synthase (cda3)
   O2 + PHPPYR <-> CO2 + L4HMACID  (cytosol)

597. glycolate oxidase/4-hydroxymandelate oxidase (cda4)
   L4HMACID + 0.5 O2 <-> HPGLYOXYLATE + H2O  (cytosol)

598. Phosphoserine phosphatase (327)
   SER3P + H2O <-> PI + L-Serine  (cytosol)

599. CDP-diacylglycerol--serine O-phosphatidyltransferase (543)
   CDP-DAG + L-Serine <-> CMP + PSER  (cytosol)

600. Phosphatidylserine decarboxylase (544)
   PSER <-> CO2 + PE  (cytosol)

601. Histidinol-phosphatase (308)
   HISTIDINOLP + H2O <-> HISTIDINOL + PI  (cytosol)

602. Histidinol dehydrogenase (309)
   HISTIDINOL + 2 NAD + H2O <-> L-Histidine + 2 H + 2 NADH  (cytosol)

603. Histidine ammonia-lyase (392)
   L-Histidine <-> NH3 + Urocanate  (cytosol)

604. Urocanate hydratase (393)
   Urocanate + H2O <-> IMI5PROP  (cytosol)

605. Imidazolonepropionase (394)
   IMI5PROP + H2O <-> NFORMIGLU  (cytosol)

606. Aldehyde dehydrogenase (NAD+) (432)
   MMALONATEALD + NAD + H2O <-> H + MMAL + NADH  (cytosol)

607. phosphoribosylformylglycinamidine cyclo-ligase (177)
   ATP + PRFGLYCINEAMIDE <-> ADP + PI + PRAIMIDAZOLE  (cytosol)

608. Phosphoribosylaminoimidazole carboxylase (178)
   CO2 + PRAIMIDAZOLE <-> PRIBCAIMID  (cytosol)

609. piperideine dehydrogenase (399)
   NAD + PIPER + 2 H2O <-> AMINOVAL + H + NADH  (cytosol)

610. IMP dehydrogenase (232)
   IMP + NAD + H2O <-> H + NADH + XNSN5P  (cytosol)

611. Xanthenosine kinase (186)
   H2O + XNSN5P <-> PI + XNSN  (cytosol)

612. putative purine nucleoside phosphorylase (207)
   PI + XNSN <-> R1P + XAN  (cytosol)

613. Purine-nucleoside phosphorylase (478)
   NAC + R1P <-> NTNUCS + PI  (cytosol)

614. Purine-nucleoside phosphorylase (493)
   NICOTINAMIDE + R1P <-> PI + RNICOT  (cytosol)

615. Adenosine kinase (492)
   PI + RNICOT <-> NMN + H2O  (cytosol)

616. NAD+ diphosphatase (490)
   NAD + H2O <-> AMP + NMN  (cytosol)

617. Nicotinate-nucleotide adenylyltransferase (491)
   ATP + H + NMN <-> NAD + PPi  (cytosol)

618. Xanthine-guanine phosphoribosyltransferase (205)
   PRPP + XAN <-> PPi + XNSN5P  (cytosol)

619. Xanthine dehydrogenase (214)
   HYXN + NAD + H2O <-> H + NADH + XAN  (cytosol)

620. Xanthine dehydrogenase (215)
   NAD + H2O + XAN <-> H + NADH + Urate  (cytosol)

621. urate oxidase (216)
   O2 + Urate + H2O <-> CO2 + H2O2 + HIU  (cytosol)

622. spontaneous (217)
   HIU + H2O <-> Allantoin  (cytosol)

623. Allantoinase (218)
   Allantoin + H2O <-> Allantoate  (cytosol)

624. Nucleoside-diphosphate kinase (200)
   ATP + dUDP <-> ADP + dUTP  (cytosol)

625. ucleoside triphosphate pyrophosphohydrolase (153)
   dCTP + H2O <-> dCMP + PPi  (cytosol)

626. Adenosine kinase (146)
   dCMP + H2O <-> DC + PI  (cytosol)

627. Cytidine deaminase (168)
   DC + H2O <-> DU + NH3  (cytosol)

628. Purine-nucleoside phosphorylase (213)
   DR1P + URA <-> DU + PI  (cytosol)

629. Cytidylate kinase (164)
   ATP + dCMP <-> ADP + dCDP  (cytosol)

630. ribonucleoside-diphosphate reductase (201)
   RThioredoxin + UDP <-> dUDP + OXTHIOREDOXIN + H2O  (cytosol)

631. ribonucleoside-diphosphate reductase (230)
   ADP + RThioredoxin <-> dADP + OXTHIOREDOXIN + H2O  (cytosol)

632. Adenylate kinase (228)
   ATP + dAMP <-> ADP + dADP  (cytosol)

633. nucleoside-diphosphate kinase (231)
   ATP + dADP <-> ADP + dATP  (cytosol)

634. ribonucleoside-diphosphate reductase (234)
   GDP + RThioredoxin <-> dGDP + OXTHIOREDOXIN + H2O  (cytosol)

635. Guanylate kinase (196)
   ATP + dGMP <-> ADP + dGDP  (cytosol)

636. nucleoside-diphosphate kinase (235)
   ATP + dGDP <-> ADP + dGTP  (cytosol)

637. ucleoside triphosphate pyrophosphohydrolase (152)
   dGTP + H2O <-> dGMP + PPi  (cytosol)

638. thioredoxin reductase (NADPH) (497)
   H + NADPH + OXTHIOREDOXIN <-> NADP + RThioredoxin  (cytosol)

639. Phosphoadenylyl-sulfate reductase (thioredoxin) (598)
   3-phosphoadenylylsulfate + RThioredoxin <-> Sulfite + OXTHIOREDOXIN + PAP  (cytosol)

640. 3',5'-bisphosphate nucleotidase (476)
   PAP + H2O <-> AMP + PI  (cytosol)

641. Cytidylate kinase (165)
   ATP + CMP <-> ADP + CDP  (cytosol)

642. dCTP deaminase (149)
   CTP + H2O <-> NH3 + UTP  (cytosol)

643. UTP--hexose-1-phosphate uridylyltransferase (104)
   GALC1P + UTP <-> PPi + UDPGAL  (cytosol)

644. UDP-glucose 4-epimerase (105)
   UDPGAL <-> UDPGLU  (cytosol)

645. UDP-glucose 6-dehydrogenase (106)
   2 NAD + UDPGLU + H2O <-> 2 H + 2 NADH + UDPGLUCUR  (cytosol)

646. UTP--glucose-1-phosphate uridylyltransferase (107)
   GLC1P + UTP <-> PPi + UDPGLU  (cytosol)

647. Nucleoside-diphosphate kinase (141)
   ATP + UDP <-> ADP + UTP  (cytosol)

648. RNA synthesis (lumped reaction) (rna)
   1.25 ATP + 1.031 CTP + 0.826 GTP + 0.662 UTP <-> 1.25 ADP + 1.25 PI + 3.119 PPi + Ribonucleic acid  (cytosol)

649. ucleoside triphosphate pyrophosphohydrolase (154)
   CTP + H2O <-> CMP + PPi  (cytosol)

650. phosphatidate cytidylyltransferase (542)
   CTP + PHOSPHATIDATE <-> CDP-DAG + PPi  (cytosol)

651. Cytidine deaminase (169)
   CYTD + H2O <-> NH3 + URI  (cytosol)

652. ATP phosphoribosyltransferase (301)
   ATP + PRPP <-> PPi + PRIBATP  (cytosol)

653. Phosphoribosyl-ATP pyrophosphatase (302)
   PRIBATP + H2O <-> PPi + PRIBAMP  (cytosol)

654. Phosphoribosyl-AMP cyclohydrolase (303)
   PRIBAMP + H2O <-> PRIBOFAICARP  (cytosol)

655. N-(5'-phospho-D-ribosylformimino)-5-amino-1-(5''-phosphoribosyl)-4- imidazole carboxamide isomerase (304)
   PRIBOFAICARP <-> PRIBULOFAICARP  (cytosol)

656. Precorrin-6X reductase (661)
   H + NADPH + PRCN <-> NADP + PRECORRIN6B  (cytosol)

657. Citrate lyase (33)
   Citrate <-> THISOCIT  (cytosol)

658. Aconitate hydratase 3 (35)
   CACONITATE + H2O <-> THISOCIT  (cytosol)

659. Aconitate hydratase 2 (34)
   Citrate <-> CACONITATE + H2O  (cytosol)

660. 2-dehydro-3-deoxyphosphoheptonate aldolase (548)
   ERY4P + PEP + H2O <-> DAHP + PI  (cytosol)

661. 3-dehydroquinate synthase (549)
   DAHP <-> DQUINATE + PI  (cytosol)

662. 3-dehydroquinate dehydratase (550)
   DQUINATE <-> DSHIK + H2O  (cytosol)

663. Shikimate 5-dehydrogenase (551)
   DSHIK + H + NADPH <-> NADP + Shikimate  (cytosol)

664. shikimate-kinase (552)
   ATP + Shikimate <-> ADP + SHIKIMATE5P  (cytosol)

665. 3-phosphoshikimate 1-carboxyvinyltransferase (553)
   PEP + SHIKIMATE5P <-> EPSHIKP + PI  (cytosol)

666. Chorismate synthase (554)
   EPSHIKP <-> Chorismate + PI  (cytosol)

667. Chorismate mutase (332)
   Chorismate <-> Prephenate  (cytosol)

668. isochorismate synthase (615)
   Chorismate <-> ICHOR  (cytosol)

669. Phosphoglycerate dehydrogenase (325)
   3-Phosphoglycerate + NAD <-> HPYRP + H + NADH  (cytosol)

670. hexanoyl-CoA oxidase (cda1)
   C060COA + FAD <-> FADH2 + THCOA  (cytosol)

671. salicylate hydroxylase/hexenoyl-CoA monooxygenase (cda2)
   FADH2 + 0.5 O2 + THCOA <-> EHCOA + FAD  (cytosol)

672. acylglycerone-phosphate reductase (539)
   ADHAP + H + NADPH <-> AGL3P + NADP  (cytosol)

673. Enoyl-CoA hydratase (414)
   TIGCOA + H2O <-> MHBUTCOA  (cytosol)

674. 3-hydroxyacyl-CoA dehydrogenase (415)
   MHBUTCOA + NAD <-> H + MAACOA + NADH  (cytosol)

675. Dihydroorotate oxidase (134)
   DIHOROT + O2 <-> H2O2 + Orotate  (cytosol)

676. Nicotinate-nucleotide-dimethylbenzimidazole phosphoribosyltransferase (672)
   DBENZIMIDAZOLE + NTNUC <-> ARIBAZOLE5P + H + NAC  (cytosol)

677. Nicotinate-nucleotide-dimethylbenzimidazole phosphoribosyltransferase (673)
   ARIBAZOLE5P + H2O <-> ARIBAZOLE + PI  (cytosol)

678. nicotinamidase (477)
   NICOTINAMIDE + H2O <-> NAC + NH3  (cytosol)

679. lactaldehyde dehydrogenase (85)
   LACTAL + NAD + H2O <-> H + LLAC + NADH  (cytosol)

680. Ribokinase (54)
   ATP + DRIB <-> ADP + DR5P  (cytosol)

681. 2-deoxy-D-gluconate 3-dehydrogenase (68)
   DDG + NAD <-> H + KDG + NADH  (cytosol)

682. 2-dehydro-3-deoxygluconokinase (69)
   ATP + KDG <-> ADP + KD6PGLUCONATE  (cytosol)

683. sugar isomerase (78)
   LLYXOSE <-> LXYLULOSE  (cytosol)

684. L-arabinitol 4-dehydrogenase (74)
   ARABITOL + NAD <-> H + LXYLULOSE + NADH  (cytosol)

685. L-xylulokinase (77)
   ADP + LXYLULOSE5P <-> ATP + LXYLULOSE  (cytosol)

686. D-iditol 2-dehydrogenase (79)
   NAD + Xylitol <-> H + LXYLULOSE + NADH  (cytosol)

687. aldehyde reductase (80)
   H + NADH + XYL <-> NAD + Xylitol  (cytosol)

688. D-xylulose reductase (81)
   NAD + Xylitol <-> DXYL + H + NADH  (cytosol)

689. Xylose isomerase (124)
   XYL <-> DXYL  (cytosol)

690. D-arabinitol 4-dehydrogenase (125)
   DARABITOL + NAD <-> DXYL + H + NADH  (cytosol)

691. D-lyxose ketol-isomerase (127)
   DXYL <-> DLYXOSE  (cytosol)

692. D-lyxose ketol-isomerase (126)
   LLYXOSE <-> DLYXOSE  (cytosol)

693. Xylulokinase (128)
   ATP + DXYL <-> ADP + XYL5P  (cytosol)

694. L-ribulose-5-phosphate 4-epimerase (51)
   LRIBULOSE5P <-> XYL5P  (cytosol)

695. L-rhamnose isomerase (82)
   RMN <-> RHAMN  (cytosol)

696. rhamnulokinase (83)
   ATP + RHAMN <-> ADP + RHAMN1P  (cytosol)

697. Mannose-1-phosphate guanylyltransferase (92)
   GTP + MAN1P <-> GMAN + PPi  (cytosol)

698. GDP-mannose 4,6-dehydratase (93)
   GMAN <-> G4D6DMAN + H2O  (cytosol)

699. Galactokinase (103)
   ATP + GALC <-> ADP + GALC1P  (cytosol)

700. ucleoside triphosphate pyrophosphohydrolase (155)
   ATP + H2O <-> AMP + PPi  (cytosol)

701. Adenosine kinase (167)
   CMP + H2O <-> CYTD + PI  (cytosol)

702. Adenosine kinase (189)
   dAMP + H2O <-> DA + PI  (cytosol)

703. Adenosine deaminase (212)
   DA + H2O <-> DIN + NH3  (cytosol)

704. Adenylate cyclase (197)
   ATP <-> cAMP + PPi  (cytosol)

705. Adenylate cyclase (198)
   GTP <-> cGMP + PPi  (cytosol)

706. Nucleoside-diphosphate kinase (199)
   ATP + IDP <-> ADP + ITP  (cytosol)

707. GTP diphosphokinase (223)
   ATP + GTP <-> AMP + GDPTP  (cytosol)

708. pppGpp 5'-phosphohydrolase (224)
   GDPTP + H2O <-> GU5DP3DP + PI  (cytosol)

709. Guanosine-3',5'-bis(diphosphate) 3'-pyrophosphohydrolase (225)
   GU5DP3DP + H2O <-> GDP + PPi  (cytosol)

710. Adenylate kinase (229)
   AMP + ATP <-> 2 ADP  (cytosol)

711. nucleoside-diphosphate kinase (233)
   ATP + GDP <-> ADP + GTP  (cytosol)

712. Thiamine kinase (236)
   ATP + THIAMINE <-> ADP + THP  (cytosol)

713. Thiamine-phosphate pyrophosphorylase (239)
   AHMMPYRPP + H + THZP <-> PPi + THP  (cytosol)

714. Thiamine-phosphate kinase (240)
   ATP + THP <-> ADP + THPP  (cytosol)

715. nucleoside triphosphate phosphohydrolase (241)
   THPP + H2O <-> PI + THP  (cytosol)

716. Thiamine kinase (242)
   ATP + THIAMINE <-> ADP + THP  (cytosol)

717. Hydroxymethylpyrimidine kinase (237)
   ATP + Toxopyrimidine <-> ADP + AHMMPYRP  (cytosol)

718. Phosphomethylpyrimidine kinase (238)
   AHMMPYRP + ATP <-> ADP + AHMMPYRPP  (cytosol)

719. pyrroline-5-carboxylate reductase (364)
   NADH + NADPH + P35C <-> HPRO + NADP + NAD  (cytosol)

720. 1-pyrroline-5-carboxylate dehydrogenase (367)
   NAD + P35C + 2 H2O <-> E4HG + H + NADH  (cytosol)

721. 1-pyrroline-5-carboxylate dehydrogenase (368)
   NADP + P35C + 2 H2O <-> E4HG + H + NADPH  (cytosol)

722. 1-pyrroline-5-carboxylate dehydrogenase (369)
   E4HG + H + NADH <-> L4HGSA + NAD + H2O  (cytosol)

723. D-alanine--D-alanine ligase (469)
   ATP + 2 DALA <-> ADP + ALAALA + PI  (cytosol)

724. NAD(P) transhydrogenase (494)
   NADPH + NAD <-> NADH + NADP  (cytosol)

725. NAD kinase (495)
   ATP + NAD <-> ADP + NADP  (cytosol)

726. GTP cyclohydrolase I (505)
   GTP + H2O <-> FPNTP  (cytosol)

727. Catalase (563)
   2 H2O2 <-> O2 + 2 H2O  (cytosol)

728. Superoxide dismutase (564)
   2 H + 2 SUPEROXIDE <-> H2O2 + O2  (cytosol)

729. Salicylate 1-monooxygenase (595)
   H + NADH + O2 + SALICYLATE <-> Catechol + CO2 + NAD + H2O  (cytosol)

730. Sulfate adenylyltransferase (596)
   ATP + SLF + H2O <-> APS + H + PPi  (cytosol)

731. Adenylylsulfate kinase (597)
   APS + ATP <-> ADP + 3-phosphoadenylylsulfate  (cytosol)

732. Carbonate dehydratase (603)
   CO2 + H2O <-> H2CO3  (cytosol)

733. glutathione peroxidase (605)
   2 GSH + H2O2 <-> GSSG + 2 H2O  (cytosol)

734. Choline dehydrogenase (612)
   Choline + FAD <-> BETAINEALD + FADH2  (cytosol)

735. betaine aldehyde:oxygen oxidoreductase (613)
   BETAINEALD + O2 + H2O <-> BETAINE + H2O2  (cytosol)

736. Betaine-aldehyde dehydrogenase (614)
   BETAINEALD + NAD + H2O <-> BETAINE + 2 H + NADH  (cytosol)

737. catalase (622)
   H2O2 + METH <-> FORMAL + 2 H2O  (cytosol)

738. Toluene dioxygenase (635)
   H + NADH + O2 + Toluol <-> NAD + Toluene-cis-dihydrodiol  (cytosol)

739. 2-oxopent-4-enoate hydratase (637)
   OXOPENTENOATE + H2O <-> HKVALERATE  (cytosol)

740. putative inorganic pyrophosphatase (675)
   PPi + H2O <-> 2 PI  (cytosol)

741. L-arabinose isomerase (71)
   LRIBULOSE <-> LARABINOSE  (cytosol)

742. aldehyde reductase (72)
   H + LARABINOSE + NADH <-> ARABITOL + NAD  (cytosol)

743. L-arabinitol 2-dehydrogenase (73)
   ARABITOL + NAD <-> H + LRIBULOSE + NADH  (cytosol)

744. ribulokinase (75)
   ATP + LRIBULOSE <-> ADP + LRIBULOSE5P  (cytosol)

745. isomerase (76)
   LRIBULOSE5P <-> LXYLULOSE5P  (cytosol)